Lipopolysaccharide metabolism in Escherichia coli O6:H1 (strain CFT073 / ATCC 700928 / UPEC)

Class: Bacterial outer membrane biogenesis

Member: Lipopolysaccharide core heptose(II)-phosphate phosphatase, gene ais (c2794), UniProt Q8FFM4, EC 3.1.3.-
  Location: Periplasm
  Function: Catalyzes the dephosphorylation of heptose(II) of the outer membrane lipopolysaccharide core.
  Evidence for the pathway: by sequence model
